ModelSEED biochemistry: compounds

MFT-1H2 (cpd47956): formula C19H27NO8, charge 0, mass 397.424; SMILES CC1(C)C(O)=C(O)NC1Cc1ccc(O[C@@H]2O[C@H](CO)[C@@H](O)[C@H](O)[C@H]2O)cc1; InChIKey LZRFPBYVPXWIQV-RKBILKOESA-N; synonyms (beta-D-glucosyl)-O-mycofactocinol; MetaCyc CPD-23702
MMFT-7H2 (cpd47957): formula C56H89NO38, charge 0, mass 1384.303; SMILES CO[C@H]1[C@H](O[C@H]2[C@H](O)[C@@H](O)[C@H](Oc3ccc(CC4NC(O)=C(O)C4(C)C)cc3)O[C@@H]2CO)O[C@H](CO)[C@@H](O[C@@H]2O[C@H](CO)[C@@H](O[C@@H]3O[C@H](CO)[C@@H](O[C@@H]4O[C@H](CO)[C@@H](O[C@@H]5O[C@H](CO)[C@@H](O[C@@H]6O[C@H](CO)[C@@H](O)[C@H](O)[C@H]6O)[C@H](O)[C@H]5O)[C@H](O)[C@H]4O)[C@H](O)[C@H]3O)[C@H](O)[C@H]2O)[C@@H]1O; InChIKey UPEHDVXERPANIL-JWFIEJQOSA-N; synonyms [(beta-D-glucosyl)-(1->4)]5-(2-O-methyl-beta-D-glucosyl)-(1->4)-(beta-D-glucosyl)-O-mycofactocinol; MetaCyc CPD-23703
MMFT-8H2 (cpd47958): formula C62H99NO43, charge 0, mass 1546.445; SMILES CO[C@H]1[C@H](O[C@H]2[C@H](O)[C@@H](O)[C@H](Oc3ccc(CC4NC(O)=C(O)C4(C)C)cc3)O[C@@H]2CO)O[C@H](CO)[C@@H](O[C@@H]2O[C@H](CO)[C@@H](O[C@@H]3O[C@H](CO)[C@@H](O[C@@H]4O[C@H](CO)[C@@H](O[C@@H]5O[C@H](CO)[C@@H](O[C@@H]6O[C@H](CO)[C@@H](O[C@@H]7O[C@H](CO)[C@@H](O)[C@H](O)[C@H]7O)[C@H](O)[C@H]6O)[C@H](O)[C@H]5O)[C@H](O)[C@H]4O)[C@H](O)[C@H]3O)[C@H](O)[C@H]2O)[C@@H]1O; InChIKey GNJSXUBIUQQDCF-VVDKBZJPSA-N; synonyms [(beta-D-glucosyl)-(1->4)]6-(2-O-methyl-beta-D-glucosyl)-(1->4)-(beta-D-glucosyl)-O-mycofactocinol; MetaCyc CPD-23704
PMFTH2 (cpd47959): formula C13H17NO3, charge 0, mass 235.282; SMILES CC1(C)C(Cc2ccc(O)cc2)NC(=O)C1O; InChIKey MCDGSRNSGQEJIH-UHFFFAOYSA-N; synonyms 5-[(4-hydroxyphenyl)methyl]-4,4-dimethyl-1,5-dihydropyrrole-2,3-diol; pre-mycofactocinol; reduced PMFT; reduced pre-mycofactocin; MetaCyc CPD-22874
MMFT-2H2 (cpd47960): formula C26H39NO13, charge 0, mass 573.593; SMILES CO[C@H]1[C@H](O[C@H]2[C@H](O)[C@@H](O)[C@H](Oc3ccc(CC4NC(O)=C(O)C4(C)C)cc3)O[C@@H]2CO)O[C@H](CO)[C@@H](O)[C@@H]1O; InChIKey CNODOUJFHHHJBA-GTAOGKTBSA-N; synonyms (2-O-methyl-beta-D-glucosyl)-(1->4)-(beta-D-glucosyl)-O-mycofactocinol; MetaCyc CPD-23701
SEP-460 (cpd47967): formula C17H25N5O10, charge 0, mass 459.412; SMILES OC[C@H](O)[C@H]1O[C@H](Nc2ncnc3c2ncn3[C@H]2O[C@H](CO)[C@@H](O)[C@H]2O)[C@@H](O)[C@@H](O)[C@@H]1O; InChIKey CUMIVKORDLJILE-BBFIELPJSA-N; synonyms 6-N-(L-glycero-beta-D-manno-heptosyl)-adenosine; MetaCyc CPD-25582; reaction: H2O + SEP-540 => Phosphate + SEP-460 (rxn60344)
alpha-L-xylulofuranose (cpd47968): formula C5H10O5, charge 0, mass 150.131; SMILES OC[C@@]1(O)OC[C@H](O)[C@H]1O; InChIKey LQXVFWRQNMEDEE-VPENINKCSA-N; MetaCyc CPD-24962
MMFT-9 (cpd47970): formula C68H107NO48, charge 0, mass 1706.571; SMILES CO[C@H]1[C@H](O[C@H]2[C@H](O)[C@@H](O)[C@H](Oc3ccc(CC4NC(=O)C(=O)C4(C)C)cc3)O[C@@H]2CO)O[C@H](CO)[C@@H](O[C@@H]2O[C@H](CO)[C@@H](O[C@@H]3O[C@H](CO)[C@@H](O[C@@H]4O[C@H](CO)[C@@H](O[C@@H]5O[C@H](CO)[C@@H](O[C@@H]6O[C@H](CO)[C@@H](O[C@@H]7O[C@H](CO)[C@@H](O[C@@H]8O[C@H](CO)[C@@H](O)[C@H](O)[C@H]8O)[C@H](O)[C@H]7O)[C@H](O)[C@H]6O)[C@H](O)[C@H]5O)[C@H](O)[C@H]4O)[C@H](O)[C@H]3O)[C@H](O)[C@H]2O)[C@@H]1O; InChIKey NEXVFUIWICVXJJ-XEJRNCMVSA-N; synonyms [(beta-D-glucosyl)-(1->4)]7-(2-O-methyl-beta-D-glucosyl)-(1->4)-(beta-D-glucosyl)-O-mycofactocinone; MetaCyc CPD-22890; reaction: UDP-glucose + MMFT-8 <=> UDP + H+ + MMFT-9 (rxn58275)
beta-L-xylulofuranose (cpd47971): formula C5H10O5, charge 0, mass 150.131; SMILES OC[C@]1(O)OC[C@H](O)[C@H]1O; InChIKey LQXVFWRQNMEDEE-LMVFSUKVSA-N; MetaCyc CPD-24963
7,8-dimethylmenaquinone-6 (cpd47974): formula C43H60O2, charge 0, mass 608.946; SMILES CC(C)=CCC/C(C)=C/CC/C(C)=C/CC/C(C)=C/CC/C(C)=C/CC/C(C)=C/CC1=C(C)C(=O)c2c(ccc(C)c2C)C1=O; InChIKey NETYRGJDTUMAKA-UQZHQAGBSA-N; synonyms DMMK6; MetaCyc CPD-25548
2-demethyl-7-methylmenaquinone-8 (cpd47975): formula C51H72O2, charge 0, mass 717.128; SMILES CC(C)=CCC/C(C)=C/CC/C(C)=C/CC/C(C)=C/CC/C(C)=C/CC/C(C)=C/CC/C(C)=C/CC/C(C)=C/CC1=CC(=O)c2cc(C)ccc2C1=O; InChIKey RQECZDKFGBUPGP-DLLJXBRJSA-N; synonyms 7MDMK8; MetaCyc CPD-25551
kinamycin C (cpd47976): formula C24H21N2O10, charge 1, mass 496.429; SMILES CC(=O)O[C@@H]1c2c(c3c(=O)c4cccc(O)c4c(=O)c=3c2=[N+]=N)[C@H](OC(C)=O)[C@@H](OC(C)=O)[C@]1(C)O; InChIKey ADVJVIGJBLJYKC-OLKYXYMISA-O; MetaCyc CPD-24756
7-methylmenaquinone-8 (cpd47977): formula C52H74O2, charge 0, mass 731.155; SMILES CC(C)=CCC/C(C)=C/CC/C(C)=C/CC/C(C)=C/CC/C(C)=C/CC/C(C)=C/CC/C(C)=C/CC/C(C)=C/CC1=C(C)C(=O)c2cc(C)ccc2C1=O; InChIKey IBSMBPJBKCYPBB-VVRZRELVSA-N; synonyms 7-MMK8; MetaCyc CPD-25550
kinamycin E (cpd47978): formula C20H17N2O8, charge 1, mass 412.355; SMILES CC(=O)O[C@@H]1c2c(c3c(=O)c4cccc(O)c4c(=O)c=3c2=[N+]=N)[C@H](O)[C@@H](O)[C@@]1(C)O; InChIKey BTHWFRZLFZHAML-MTQWCTHYSA-O; MetaCyc CPD-24758
7-methylmenaquinone-6 (cpd47979): formula C42H58O2, charge 0, mass 594.919; SMILES CC(C)=CCC/C(C)=C/CC/C(C)=C/CC/C(C)=C/CC/C(C)=C/CC/C(C)=C/CC1=C(C)C(=O)c2cc(C)ccc2C1=O; InChIKey WLFKCJGULWXEBH-IDRAXAFHSA-N; synonyms 7-MMK6; MetaCyc CPD-25549
kinamycin A (cpd47980): formula C24H21N2O10, charge 1, mass 496.429; SMILES CC(=O)O[C@@H]1c2c(c3c(=O)c4cccc(O)c4c(=O)c=3c2=[N+]=N)[C@H](O)[C@@H](OC(C)=O)[C@]1(C)OC(C)=O; InChIKey LRLVHJQWMMHFLH-OLKYXYMISA-O; synonyms (1R,2R,3R,4S)-11-diazo-4,9-dihydroxy-2-methyl-5,10-dioxo-2,3,4,5,10,11-hexahydro-1H-benzo[b]fluorene-1,2,3-triyl triacetate; MetaCyc CPD-24754
kinamycin F (cpd47981): formula C18H15N2O7, charge 1, mass 370.318; SMILES C[C@]1(O)[C@H](O)c2c(c3c(=O)c4cccc(O)c4c(=O)c=3c2=[N+]=N)[C@H](O)[C@H]1O; InChIKey CLBZPXWWFYZIIG-MLHJIOFPSA-O; MetaCyc CPD-24759
kinamycin B (cpd47983): formula C20H17N2O8, charge 1, mass 412.355; SMILES CC(=O)O[C@]1(C)[C@H](O)c2c(c3c(=O)c4cccc(O)c4c(=O)c=3c2=[N+]=N)[C@H](O)[C@H]1O; InChIKey GZUXQERPNHAGHS-MTQWCTHYSA-O; MetaCyc CPD-24755
arsenicin-B (cpd47984): formula C3H6As4S2, charge 0, mass 405.887; SMILES C1[As]2C[As]3S[As](C[As]13)S2; InChIKey PBBGPCUONHQDOF-UHFFFAOYSA-N; MetaCyc CPD-24402
(+)-pinoresinol diglucoside (cpd47985): formula C32H42O16, charge 0, mass 682.674; SMILES COc1cc([C@H]2OC[C@H]3[C@@H]2CO[C@@H]3c2ccc(O[C@@H]3O[C@H](CO)[C@@H](O)[C@H](O)[C@H]3O)c(OC)c2)ccc1O[C@@H]1O[C@H](CO)[C@@H](O)[C@H](O)[C@H]1O; InChIKey ZJSJQWDXAYNLNS-FUPWJLLWSA-N; MetaCyc CPD-24406; reaction: 2 D-Glucose + (+)-Pinoresinol => 2 H2O + (+)-pinoresinol diglucoside (rxn59623)
siccanin (cpd47986): formula C22H30O3, charge 0, mass 342.477; SMILES Cc1cc(O)c2c(c1)O[C@@]1(C)CC[C@H]3C(C)(C)CCC[C@]34CO[C@@H]2[C@H]41; InChIKey UGGAILYEBCSZIV-ITJSPEIASA-N; MetaCyc CPD-23671
alpha-L-tagatofuranose (cpd47987): formula C6H12O6, charge 0, mass 180.157; SMILES OC[C@@H]1O[C@](O)(CO)[C@H](O)[C@@H]1O; InChIKey RFSUNEUAIZKAJO-SLPGGIOYSA-N; MetaCyc CPD-24957
beta-L-tagatofuranose (cpd47988): formula C6H12O6, charge 0, mass 180.157; SMILES OC[C@@H]1O[C@@](O)(CO)[C@H](O)[C@@H]1O; InChIKey RFSUNEUAIZKAJO-KCDKBNATSA-N; MetaCyc CPD-24958
ent-kauranol (cpd47989): formula C20H32O, charge 0, mass 288.472; SMILES CC1(C)CCC[C@]2(C)[C@@H]1CC[C@@]13C[C@H]4C(C[C@H]12)OC4(C)C3; InChIKey MFPXODKWCNKVMM-NYKICUJLSA-N; MetaCyc CPD-23577
2-oxo-5-phenylpentanoate (cpd47990): formula C11H11O3, charge -1, mass 191.206; SMILES O=C([O-])C(=O)CCCc1ccccc1; InChIKey MJXXAPORLGKVLB-UHFFFAOYSA-M; synonyms 5-phenyl-2-oxopentanoate; MetaCyc CPD-21753
avenanthramide B (cpd47991): formula C17H14NO6, charge -1, mass 328.301; SMILES COc1ccc(/C=C/C(=O)Nc2ccc(O)cc2C(=O)[O-])cc1O; InChIKey WCPUQYOMFPRURI-XVNBXDOJSA-M; MetaCyc CPD-23405; reaction: S-Adenosyl-L-methionine + avenanthramide C <=> S-Adenosyl-homocysteine + H+ + avenanthramide B (rxn60341)
(3R)-3-hydroxyoctadecanoate (cpd47993): formula C18H35O3, charge -1, mass 299.473; SMILES CCCCCCCCCCCCCCC[C@@H](O)CC(=O)[O-]; InChIKey POMQYTSPMKEQNB-QGZVFWFLSA-M; synonyms (3R)-3-hydroxyoctadecanoic acid; MetaCyc CPD-24808
4-methylcyclohexylamine (cpd47994): formula C7H16N, charge 1, mass 113.202; SMILES CC1CCC([NH3+])CC1; InChIKey KSMVBYPXNKCPAJ-UHFFFAOYSA-O; synonyms 4-methylcyclohexanamine; MetaCyc CPD-22920
(3R)-3-hydroxyhexadecanoate (cpd47995): formula C16H31O3, charge -1, mass 271.419; SMILES CCCCCCCCCCCCC[C@@H](O)CC(=O)[O-]; InChIKey CBWALJHXHCJYTE-OAHLLOKOSA-M; synonyms (3R)-3-hydroxyhexadecanoic acid; MetaCyc CPD-24242; reaction: H2O + P. gingivalis Kdo2-lipid A (penta-acylated, 4'-dephosphorylated) => H+ + P. gingivalis Kdo2-lipid A (3-deacylated, 4'-dephosphorylated) + (3R)-3-hydroxyhexadecanoate (rxn57163)
(3R)-3-hydroxy-13-methyltetradecanoate (cpd47996): formula C15H29O3, charge -1, mass 257.392; SMILES CC(C)CCCCCCCCC[C@@H](O)CC(=O)[O-]; InChIKey UZKJQTICSQQZOE-CQSZACIVSA-M; synonyms (3R)-3-hydroxy-13-methyltetradecanoic acid; MetaCyc CPD-24244; reaction: H2O + P. gingivalis Kdo2-lipid A (penta-acylated, 4'-dephosphorylated) => H+ + P. gingivalis Kdo2-lipid A (3'-deacylated, 4'-dephosphorylated) + (3R)-3-hydroxy-13-methyltetradecanoate (rxn59048)
22-hydroxy-protectin D1 (cpd47997): formula C22H31O5, charge -1, mass 375.484; SMILES O=C([O-])CC/C=C\C/C=C\C[C@@H](O)/C=C/C=C/C=C\[C@@H](O)C/C=C\CCO; InChIKey RXZULUQRGUAOLG-OCDBVANQSA-M; synonyms (4Z,7Z,10R,11E,13E,15Z,17S,19Z)-10,17,22-trihydroxydocosahexaenoate; MetaCyc CPD-25497
7(R)-HETE (cpd48000): formula C20H31O3, charge -1, mass 319.463; SMILES CCCCC/C=C\C/C=C\C/C=C\[C@H](O)/C=C\CCCC(=O)[O-]; InChIKey RXLAEFPIBOZBTL-QWRQCHMKSA-M; synonyms (5Z,7R,8Z,11Z,14Z)-16-hydroxyeicosa-5,8,11,14-tetraenoate; (7R)-hydroxyarachidonate; 7(R)-hydroxy-(5Z,8Z,11Z,14Z)-eicosatetraenoate; MetaCyc CPD-24584
7(S)-HETE (cpd48001): formula C20H31O3, charge -1, mass 319.463; SMILES CCCCC/C=C\C/C=C\C/C=C\[C@@H](O)/C=C\CCCC(=O)[O-]; InChIKey RXLAEFPIBOZBTL-QIGPZJCFSA-M; synonyms (5Z,7S,8Z,11Z,14Z)-16-hydroxyeicosa-5,8,11,14-tetraenoate; (7S)-hydroxyarachidonate; 7(S)-hydroxy-(5Z,8Z,11Z,14Z)-eicosatetraenoate; MetaCyc CPD-24585
18(S)-HETE (cpd48002): formula C20H31O3, charge -1, mass 319.463; SMILES CC[C@H](O)CC/C=C\C/C=C\C/C=C\C/C=C\CCCC(=O)[O-]; InChIKey PPCHNRUZQWLEMF-OCSJUWFUSA-M; synonyms (18S)-hydroxyarachidonate; (5Z,8Z,11Z,14Z,18S)-16-hydroxyeicosa-5,8,11,14-tetraenoate; 18(S)-hydroxy-(5Z,8Z,11Z,14Z)-eicosatetraenoate; MetaCyc CPD-24579
11(S)-HETE (cpd48003): formula C20H31O3, charge -1, mass 319.463; SMILES CCCCC/C=C\C=C\[C@@H](O)C/C=C\C/C=C\CCCC(=O)[O-]; InChIKey GCZRCCHPLVMMJE-YZGNWCGPSA-M; synonyms (11S)-hydroxy-(5Z,8Z,12E,14Z)-eicosatetraenoate; (5Z,8Z,11R,12E,14Z)-11S-hydroxyeicosatetraenoate; (5Z,8Z,11R,12E,14Z)-11S-hydroxyicosatetraenoate; (5Z,8Z,11S,12E,14Z)-11-hydroxyicosa-5,8,12,14-tetraenoate; 11(S)-hydroxy-(5Z,8Z,12E,14Z)-icosatetraenoate; MetaCyc CPD-24571
19(R)-HETE (cpd48004): formula C20H31O3, charge -1, mass 319.463; SMILES C[C@@H](O)CCC/C=C\C/C=C\C/C=C\C/C=C\CCCC(=O)[O-]; InChIKey XFUXZHQUWPFWPR-PCYSVGMOSA-M; synonyms (19R)-hydroxyarachidonate; (5Z,8Z,11Z,14Z,19R)-16-hydroxyeicosa-5,8,11,14-tetraenoate; 19(R)-hydroxy-(5Z,8Z,11Z,14Z)-eicosatetraenoate; MetaCyc CPD-24580
aldehydo-L-idose (cpd48005): formula C6H12O6, charge 0, mass 180.157; SMILES O=C[C@H](O)[C@@H](O)[C@H](O)[C@@H](O)CO; InChIKey GZCGUPFRVQAUEE-UNTFVMJOSA-N; MetaCyc CPD-24987
9(R)-HETE (cpd48006): formula C20H31O3, charge -1, mass 319.463; SMILES CCCCC/C=C\C/C=C\C[C@@H](O)/C=C/C=C\CCCC(=O)[O-]; InChIKey KATOYYZUTNAWSA-AZFZJQGOSA-M; synonyms (5Z,7E,11Z,14Z)-(9R)-9-hydroxyeicosa-5,7,11,14-tetraenoate; (5Z,7E,11Z,14Z)-(9R)-9-hydroxyicosa-5,7,11,14-tetraenoate; (5Z,7E,9R,11Z,14Z)-9-hydroxyicosa-5,7,11,14-tetraenoate; 9(R)-hydroxyeicosatetraenoate; MetaCyc CPD-24589
5(R)-HETE (cpd48007): formula C20H31O3, charge -1, mass 319.463; SMILES CCCCC/C=C\C/C=C\C/C=C\C=C\[C@H](O)CCCC(=O)[O-]; InChIKey KGIJOOYOSFUGPC-CABOLEKPSA-M; synonyms (5R,6E,8Z,11Z,14Z)-5-hydroxyeicosa-6,8,11,14-tetraenoate; (5R,6E,8Z,11Z,14Z)-5-hydroxyicosa-6,8,11,14-tetraenoate; 5R-hydroxy-(6E,8Z,11Z,14Z)-eicosatetraenoate; 5R-hydroxy-6E,8Z,11Z,14Z-icosatetraenoate; MetaCyc CPD-24582